Organism: Mus musculus
Source: TRRUST v2
Content: regulatory links found by sentence-based text mining and checked by hand

Targets, direction not stated (2):
- Fos (Fos proto-oncogene, AP-1 transcription factor subunit): PMID 23720741
- Jun (Jun proto-oncogene, AP-1 transcription factor subunit): PMID 23720741

Transcription factor: Mmp9 (matrix metallopeptidase 9)
